Ampd2 (MGI:MGI:88016)
GO-CAM causal activity model. Organism: Mus musculus.

Annotated activities:
- Ampd2 has AMP deaminase activity [sequence orthology: GO_REF:0000008]
- Ampd2 has AMP deaminase activity; occurs in brain [mutant phenotype: PMID 23911318]
- Ampd2 has AMP deaminase activity; occurs in liver [mutant phenotype: PMID 23911318]
- Ampd2 has AMP deaminase activity; occurs in heart [mutant phenotype: PMID 23911318]
- Ampd2 acts causally upstream of or within IMP biosynthetic process (occurs in liver) [mutant phenotype: PMID 23911318]
- Ampd2 acts causally upstream of or within IMP biosynthetic process (occurs in brain) [mutant phenotype: PMID 23911318]
- Ampd2 acts causally upstream of or within energy homeostasis [sequence orthology: GO_REF:0000008]
- Ampd2 acts causally upstream of or within IMP biosynthetic process [sequence orthology: GO_REF:0000008]
- Ampd2 acts causally upstream of or within cholesterol homeostasis [mutant phenotype: PMID 25361754]
- Ampd2 acts causally upstream of or within energy homeostasis (occurs in brain) [mutant phenotype: PMID 23911318]
- Ampd2 acts causally upstream of or within nucleotide metabolic process (occurs in metanephros) [mutant phenotype: PMID 22212473]
- Ampd2 acts causally upstream of or within IMP biosynthetic process (occurs in heart) [mutant phenotype: PMID 23911318]
- Ampd2 acts causally upstream of or within podocyte development [mutant phenotype: PMID 25361754]
- Ampd2 acts causally upstream of or within energy homeostasis (occurs in liver) [mutant phenotype: PMID 23911318]
- Ampd2 acts causally upstream of or within energy homeostasis (occurs in heart) [mutant phenotype: PMID 23911318]